Lithium Chloride (part 1 of 2)
Homo sapiens, Comparative Toxicogenomics Database, MeSH D018021

Lithium Chloride results in increased expression of mRNA:
- ABHD11, ADGRE5, ALOX5AP, ALPG, ANXA11, APEH, B4GALT1, BCL3, BST2, CASP4, CASP5, CD44, CDC42SE1, CDKN2A, CDKN2B, CEBPD, CFD, CFTR, CTAGE4, DRC11, ERBB3, ESRRG, F5, FXYD5, GBGT1, GDA, GRAMD2A, GRAMD2B, GRN, HAPLN1, HMOX1, ICAM1, IDS, ILRUN, JDP2, KCNK6, KCNN4, KRT19, LAMC1, LCP1, MARVELD2, MITF, MT1G, MYCT1, NPEPL1, PDGFRL, PDIA5, PDXK, PLAU, PLD1, PLPP2, PMEL, PPARG, PPM1H, PSME1, PXN, PYCARD, REXO2, S100A3, SCNN1A, SCPEP1, SHPK, SNCA, SQOR, STAT6, SUMF1, TGFBR2, TMPRSS2, TNNC1, TNNT1, TP63, TPD52L1, TPM1, TRIB3, TRIM6 (PMID 23527032)
- ADGRB3, ARF6, ARHGAP29, ATF4, BMP4, CHORDC1, DIRAS3, ERCC1, ITGB8, KRT34, PDLIM5, PITPNB, PMAIP1, POPDC3, PPP3R1, PTGS2, RAB23, RCAN1, RGS4, RND3, RRAD, SLC20A1, SLC3A2, SLC5A3, TARS1, TM4SF1, TNC, ZNF207 (PMID 15711924)
- CTNNB1, FZD3, FZD4, FZD6, LRP6, NANOG, POU5F1 (PMID 20069066)
- AXIN2, CCNE2, CDC25C, CDC6, EGFR, MCL1 (PMID 22493441)
- CCND1, CCNG2, CDKN1A, CDKN1C (PMID 17440966)
- BCL2, BCL2L1, SIX1 (PMID 19101580)
- MYC, NOS2 (PMID 19679347)
- NKD1 (PMID 24534281)

Lithium Chloride results in decreased expression of mRNA:
- ABI2, AFG3L1P, APC2, ASB1, CCNA1, CDC42EP2, CDC7, CDH2, CELF2, CEP250, COL13A1, ENOX2, FAM90A1, FMN2, GNAZ, GNPAT, HSPA12A, HTR2A, KBTBD11, KIF5A, MAGED2, MAPK10, MAPT, MEX3B, MIB1, MLLT11, MMAB, NHLH1, NOTCH1, NSD2, NTN1, OVOS2P, PDE4B, PLAGL1, PLEKHA6, POLR3B, PPP1R14C, PTX3, PURG, RBM23, RTN1, SHF, SPAG5, TERF2IP, TOP3A, VCF2, VIM, YBX1, ZNF266, ZNF285, ZNF423, ZSCAN22 (PMID 23527032)
- ABAT, ALDH1A3, ATP5ME, CCNB2, CCNG2, CENPF, CLK2, CRISP2, H1-2, H2AC17, H2BC13, H4C4, HDGFL3, ID3, MRPL47, PLAU, PRR16, TBC1D8, UGCG, ZMYND8 (PMID 15711924)
- CCNA2, CCNE2, CDC25C, CDC6, CDKN1B, MCM2, MCM4, MCM5, MCM6, MCM7 (PMID 17440966)
- GRIN1, MTOR, SHANK2, SLC6A4 (PMID 34748853)
- F3 (PMID 15371228)
- SFRP2 (PMID 20069066)

Lithium Chloride results in increased expression of protein:
- BCL2L1, EGFR, MCL1 (PMID 22493441)
- CCNA1, PAX3, SIX1 (PMID 19101580)
- PMAIP1, PTGS2, RGS4 (PMID 15711924)
- CDH2, VIM (PMID 32112862)
- MMP7, MYC (PMID 24244343)
- ABCB1 (PMID 18624906)
- BCL2 (PMID 18830594)
- BIRC5 (PMID 35985571)
- CCND1 (PMID 28886972)
- CDKN1A (PMID 17440966)
- CTNNB1 (PMID 16053526)
- MSI1 (PMID 20069066)
- POU5F1 (PMID 20074550)
- TP53 (PMID 17210701)
- VEGFA (PMID 20696143)

Lithium Chloride results in decreased expression of protein:
- CCNA2, CCNE2, CDC25C, CDC6 (PMID 17440966)
- CCND1 (PMID 19196980)
- CDH1 (PMID 32112862)

Lithium Chloride results in increased degradation of protein:
- ACHE (PMID 22944069)
- NFKBIA (PMID 24085292)
- RNF144B (PMID 29724995)

Lithium Chloride results in decreased phosphorylation of protein:
- CCND1, CTNNB1 (PMID 16076840)
- GSK3B (PMID 20093106)

Lithium Chloride results in increased phosphorylation of protein:
- CREB1, GSK3B (PMID 18830594)
- RELA (PMID 24085292)

Lithium Chloride results in increased activity of protein:
- ALPP (PMID 16053526)
- GLB1 (PMID 34624459)

Lithium Chloride affects the expression of protein:
- CCND1, MYC (PMID 35985571)

Lithium Chloride affects the localization of protein:
- CCND1 (PMID 19403565)
- CTNNB1 (PMID 22493441)

Lithium Chloride results in decreased activity of protein:
- GSK3B (PMID 19101580)
- SCN5A (PMID 16144991)

Lithium Chloride results in decreased stability of protein:
- ACHE (PMID 22944069)

Lithium Chloride affects the expression of mRNA:
- BGLAP (PMID 30738844)

Lithium Chloride affects the localization of protein modified form:
- CTNNB1 (PMID 22493441)

Lithium Chloride results in increased expression of protein modified form:
- GSK3B (PMID 22944069)

Lithium Chloride results in decreased degradation of protein:
- SNAI1 (PMID 20348013)

Interactions in context:
- benzyloxycarbonylleucyl-leucyl-leucine aldehyde inhibits the reaction [Lithium Chloride results in decreased stability of ACHE protein] (PMID 22944069)
- benzyloxycarbonylleucyl-leucyl-leucine aldehyde inhibits the reaction [Lithium Chloride results in increased degradation of ACHE protein] (PMID 22944069)
- GSK3B protein mutant form inhibits the reaction [Lithium Chloride results in decreased expression of and results in decreased activity of ACHE protein] (PMID 22944069)
- GSK3B protein mutant form inhibits the reaction [Lithium Chloride results in increased degradation of ACHE protein] (PMID 22944069)
- Lithium Chloride results in decreased expression of and results in decreased activity of ACHE protein (PMID 22944069)
- Lithium Chloride inhibits the reaction [baicalein results in decreased phosphorylation of AKT1 protein] (PMID 22820424)
- Lithium Chloride inhibits the reaction [Copper affects the localization of APP protein] (PMID 24610780)
- Niclosamide inhibits the reaction [Lithium Chloride results in increased expression of AXIN2 mRNA] (PMID 24534281)
- XAV939 inhibits the reaction [Lithium Chloride results in increased expression of AXIN2 mRNA] (PMID 24534281)
- [Lithium Chloride results in increased abundance of Lithium] inhibits the reaction [Paraquat results in increased expression of BAX mRNA] (PMID 26074776)
- [Lithium Chloride results in increased abundance of Lithium] inhibits the reaction [Paraquat results in increased expression of BAX protein] (PMID 26074776)
- [Lithium Chloride results in increased abundance of Lithium] which results in decreased expression of BAX mRNA (PMID 26074776)
- [Lithium Chloride results in increased abundance of Lithium] which results in decreased expression of BAX protein (PMID 26074776)
- [Lithium Chloride results in increased abundance of Lithium] promotes the reaction [Paraquat results in increased expression of BCL2 mRNA] (PMID 26074776)
- [Lithium Chloride results in increased abundance of Lithium] which results in increased expression of BCL2 mRNA (PMID 26074776)
- [Lithium Chloride results in increased abundance of Lithium] which results in increased expression of BCL2 protein (PMID 26074776)
- [Paraquat co-treated with [Lithium Chloride results in increased abundance of Lithium]] results in increased expression of BCL2 protein (PMID 26074776)
- [Lithium Chloride results in increased abundance of Lithium] inhibits the reaction [Paraquat results in decreased expression of BDNF mRNA] (PMID 26074776)
- [Lithium Chloride results in increased abundance of Lithium] inhibits the reaction [Paraquat results in decreased secretion of BDNF protein] (PMID 26074776)
- [Lithium Chloride results in increased abundance of Lithium] which results in increased expression of BDNF mRNA (PMID 26074776)
- [Lithium Chloride results in increased abundance of Lithium] which results in increased secretion of BDNF protein (PMID 26074776)
- Lithium Chloride affects the reaction [perfluorooctane sulfonic acid affects the expression of BGLAP mRNA] (PMID 30738844)
- Lithium Chloride inhibits the reaction [hydroquinone results in decreased expression of BIRC5 protein] (PMID 28886972)
- Lithium Chloride inhibits the reaction [O(2)-(2,4-dinitrophenyl) 1-((4-ethoxycarbonyl)piperazin-1-yl)diazen-1-ium-1,2-diolate results in decreased expression of BIRC5 protein] (PMID 35985571)
- Lithium Chloride inhibits the reaction [fipronil results in increased activity of CASP3 protein] (PMID 21296133)
- Lithium Chloride inhibits the reaction [hydroquinone results in increased expression of CASP3 protein modified form] (PMID 28886972)
- Lithium Chloride inhibits the reaction [quinocetone results in increased cleavage of CASP3 protein] (PMID 28343033)
- Lithium Chloride inhibits the reaction [Staurosporine results in increased activity of CASP3 protein] (PMID 19101580)
- [Lithium Chloride results in increased abundance of Lithium] inhibits the reaction [Paraquat results in increased activity of CASP3 protein] (PMID 26074776)
- Lithium Chloride inhibits the reaction [hydroquinone results in increased expression of CASP7 protein modified form] (PMID 28886972)
- Lithium Chloride inhibits the reaction [hydroquinone results in increased expression of CASP9 protein modified form] (PMID 28886972)
- Lithium Chloride inhibits the reaction [quinocetone results in increased cleavage of CASP9 protein] (PMID 28343033)
- FZD4 protein promotes the reaction [Lithium Chloride inhibits the reaction [Quercetin results in decreased expression of CCND1 protein]] (PMID 34219513)
- Lithium Chloride inhibits the reaction [baicalein results in decreased expression of CCND1 protein] (PMID 22820424)
- Lithium Chloride inhibits the reaction [hydroquinone results in decreased expression of CCND1 protein] (PMID 28886972)
- Lithium Chloride inhibits the reaction [kahweol results in decreased expression of CCND1 protein] (PMID 27424123)
- Lithium Chloride inhibits the reaction [kahweol results in increased phosphorylation of CCND1 protein] (PMID 27424123)
- Lithium Chloride inhibits the reaction [O(2)-(2,4-dinitrophenyl) 1-((4-ethoxycarbonyl)piperazin-1-yl)diazen-1-ium-1,2-diolate results in decreased expression of CCND1 protein] (PMID 35985571)
- Lithium Chloride inhibits the reaction [Quercetin results in decreased expression of CCND1 protein] (PMID 34219513)
- Lithium Chloride inhibits the reaction [Tretinoin results in increased degradation of and results in decreased expression of CCND1 protein] (PMID 16024653)
- [Lithium Chloride results in decreased activity of GSK3B protein] inhibits the reaction [Sirolimus results in decreased expression of CCND1 protein] (PMID 15753396)
- N-(2-(4-bromocinnamylamino)ethyl)-5-isoquinolinesulfonamide inhibits the reaction [Lithium Chloride results in increased expression of CCND1 mRNA] (PMID 22493441)
- Lithium Chloride inhibits the reaction [O(2)-(2,4-dinitrophenyl) 1-((4-ethoxycarbonyl)piperazin-1-yl)diazen-1-ium-1,2-diolate results in increased expression of CDH1 protein] (PMID 35985571)
- Lithium Chloride inhibits the reaction [taraxasterol inhibits the reaction [TGFB1 protein results in decreased expression of CDH1 protein]] (PMID 34219514)
- Lithium Chloride inhibits the reaction [Tetrachlorodibenzodioxin results in decreased expression of CDH1 protein] (PMID 22134133)
- Lithium Chloride inhibits the reaction [thymoquinone results in increased expression of CDH1 protein] (PMID 32112862)
- [Lithium Chloride results in decreased degradation of SNAI1 protein] which affects the expression of CDH1 protein (PMID 20348013)
- CTNNB1 protein affects the reaction [[Lithium Chloride results in decreased activity of GSK3B protein] which results in decreased expression of CDH11 protein] (PMID 19274078)
- [Lithium Chloride results in decreased activity of GSK3B protein] which results in decreased expression of CDH11 mRNA (PMID 19274078)
- [Lithium Chloride results in decreased activity of GSK3B protein] which results in decreased expression of CDH11 protein (PMID 19274078)
- Lithium Chloride inhibits the reaction [taraxasterol inhibits the reaction [TGFB1 protein results in increased expression of CDH2 protein]] (PMID 34219514)
- Lithium Chloride inhibits the reaction [thymoquinone results in decreased expression of CDH2 protein] (PMID 32112862)
- Arsenic Trioxide inhibits the reaction [Lithium Chloride results in increased expression of CTNNB1 protein] (PMID 28901456)
- CTNNB1 protein promotes the reaction [Lithium Chloride results in increased expression of POU5F1 mRNA] (PMID 20074550)
- CTNNB1 protein promotes the reaction [Lithium Chloride results in increased expression of POU5F1 protein] (PMID 20074550)
- FZD4 protein promotes the reaction [Lithium Chloride inhibits the reaction [Quercetin results in decreased expression of CTNNB1 protein]] (PMID 34219513)
- Hexachlorophene inhibits the reaction [Lithium Chloride results in increased expression of CTNNB1 protein] (PMID 16735606)
- [Lithium Chloride co-treated with ESR1 protein] results in increased expression of CTNNB1 protein (PMID 26990689)
- Lithium Chloride inhibits the reaction [Aspirin results in increased phosphorylation of CTNNB1 protein] (PMID 12813129)
- Lithium Chloride inhibits the reaction [celastrol results in decreased expression of CTNNB1 protein] (PMID 31715269)
- Lithium Chloride inhibits the reaction [hydroquinone results in decreased expression of CTNNB1 protein] (PMID 28886972)
- Lithium Chloride inhibits the reaction [Indomethacin results in increased phosphorylation of CTNNB1 protein] (PMID 12813129)
- Lithium Chloride inhibits the reaction [O(2)-(2,4-dinitrophenyl) 1-((4-ethoxycarbonyl)piperazin-1-yl)diazen-1-ium-1,2-diolate results in decreased expression of and results in increased phosphorylation of CTNNB1 protein] (PMID 35985571)
- Lithium Chloride inhibits the reaction [Proanthocyanidins results in decreased expression of CTNNB1 protein] (PMID 37551626)
- Lithium Chloride inhibits the reaction [Quercetin results in decreased expression of CTNNB1 protein] (PMID 34219513)
- Lithium Chloride inhibits the reaction [quinocetone results in decreased expression of CTNNB1 protein] (PMID 28343033)
- Lithium Chloride inhibits the reaction [Tetrachlorodibenzodioxin results in decreased expression of CTNNB1 protein] (PMID 22134133)
- Lithium Chloride inhibits the reaction [thymoquinone results in decreased expression of and results in increased phosphorylation of CTNNB1 protein] (PMID 32112862)
- Lithium Chloride inhibits the reaction [wogonin results in decreased expression of CTNNB1 protein] (PMID 23872260)
- [Lithium Chloride results in decreased activity of and results in increased phosphorylation of GSK3B protein] which results in increased expression of and results in increased phosphorylation of CTNNB1 protein (PMID 22493441)
- Lithium Chloride results in increased activity of [TCF4 protein co-treated with CTNNB1 protein] (PMID 22935447)
- Lithium Chloride results in increased expression of and results in decreased phosphorylation of CTNNB1 protein (PMID 19228266)
- Lithium Chloride results in increased expression of and results in increased localization of CTNNB1 protein (PMID 19679347, 20074550)
- Lithium Chloride results in increased expression of and results in increased phosphorylation of CTNNB1 protein (PMID 22493441)
- Lithium Chloride results in increased localization of and results in increased activity of CTNNB1 protein (PMID 20696143)
- MALAT1 protein affects the reaction [Lithium Chloride affects the localization of CTNNB1 protein] (PMID 24244343)
- MALAT1 protein affects the reaction [Resveratrol inhibits the reaction [Lithium Chloride affects the localization of CTNNB1 protein]] (PMID 24244343)
- N-(2-(4-bromocinnamylamino)ethyl)-5-isoquinolinesulfonamide inhibits the reaction [Lithium Chloride affects the localization of CTNNB1 protein] (PMID 22493441)
- N-(2-(4-bromocinnamylamino)ethyl)-5-isoquinolinesulfonamide inhibits the reaction [Lithium Chloride affects the localization of CTNNB1 protein modified form] (PMID 22493441)
- Niclosamide inhibits the reaction [Lithium Chloride affects the localization of CTNNB1 protein] (PMID 24534281)
- Resveratrol inhibits the reaction [Lithium Chloride affects the localization of CTNNB1 protein] (PMID 24244343)
- Resveratrol inhibits the reaction [Lithium Chloride results in increased activity of [TCF4 protein co-treated with CTNNB1 protein]] (PMID 22935447)
- SFRP2 protein affects the reaction [Lithium Chloride results in increased expression of CTNNB1 mRNA] (PMID 20069066)
- XAV939 inhibits the reaction [Lithium Chloride affects the localization of CTNNB1 protein] (PMID 24534281)
- Lithium Chloride inhibits the reaction [ERBB2 protein promotes the reaction [[sodium arsenite results in increased abundance of Arsenic] which results in increased expression of CXCL8 mRNA]] (PMID 33396024)
- Lithium Chloride inhibits the reaction [ERBB2 protein promotes the reaction [[sodium arsenite results in increased abundance of Arsenic] which results in increased secretion of CXCL8 protein]] (PMID 33396024)
- Lithium Chloride inhibits the reaction [[sodium arsenite results in increased abundance of Arsenic] which results in increased expression of CXCL8 mRNA] (PMID 33396024)
- Lithium Chloride inhibits the reaction [[sodium arsenite results in increased abundance of Arsenic] which results in increased secretion of CXCL8 protein] (PMID 33396024)
- [Lithium Chloride results in decreased activity of and results in increased phosphorylation of GSK3B protein] which results in increased expression of EGFR mRNA (PMID 22493441)
- [Lithium Chloride results in decreased activity of and results in increased phosphorylation of GSK3B protein] which results in increased expression of EGFR protein (PMID 22493441)
- N-(2-(4-bromocinnamylamino)ethyl)-5-isoquinolinesulfonamide inhibits the reaction [Lithium Chloride results in increased expression of EGFR mRNA] (PMID 22493441)
- Lithium Chloride inhibits the reaction [Estradiol results in increased expression of ESR1 mRNA] (PMID 16076840)
- Lithium Chloride inhibits the reaction [Estradiol results in increased phosphorylation of ESR1 protein] (PMID 16076840)
- Lithium Chloride results in decreased phosphorylation of and results in decreased stability of and results in decreased expression of ESR1 protein (PMID 16076840)
- Lithium Chloride inhibits the reaction [Asbestos, Crocidolite results in increased expression of F3 mRNA] (PMID 15371228)
- FBXW7 protein inhibits the reaction [Lithium Chloride results in increased expression of RICTOR protein] (PMID 25897075)
- FZD4 protein promotes the reaction [Lithium Chloride inhibits the reaction [Quercetin results in decreased expression of MYC protein]] (PMID 34219513)
- FZD4 protein promotes the reaction [Lithium Chloride inhibits the reaction [Quercetin results in decreased expression of WNT5A protein]] (PMID 34219513)
- Lithium Chloride inhibits the reaction [wogonin results in increased expression of GFAP protein] (PMID 23872260)
- Lithium Chloride inhibits the reaction [2,3,5-(triglutathion-S-yl)hydroquinone results in decreased expression of GSK3B protein modified form] (PMID 30703377)
- Lithium Chloride inhibits the reaction [celastrol results in decreased phosphorylation of GSK3B protein] (PMID 31715269)
- Lithium Chloride inhibits the reaction [fipronil results in decreased phosphorylation of GSK3B protein] (PMID 21296133)
- Lithium Chloride inhibits the reaction [hydroquinone results in increased expression of GSK3B protein] (PMID 28886972)
